Reaction: ditrans,polycis-polyprenol:NAD+ oxidoreductase
KEGG reaction R13402

## Equation
Polyprenol + NAD+ <=> ditrans,polycis-Polyprenal + NADH + H+

## Compounds
  NAD+ (C00003, C21H28N7O14P2)
  NADH (C00004, C21H29N7O14P2)
  H+ (C00080, H)
  Polyprenol (C06081, C20H34O(C5H8)n)
  ditrans,polycis-Polyprenal (C22974, C20H32O(C5H8)n)

## Pathways
  rn00510
  N-Glycan biosynthesis
  rn01100
  Metabolic pathways

## Enzymes
  polyprenol dehydrogenase [NAD(P)H] (EC 1.1.1.441)

## Orthologs
  polyprenol dehydrogenase [NAD(P)H] (DHRSX, K11170): human DHRSX
